Type: protein
Organism: Homo sapiens

Targets:
[this protein] up-regulates T cell exhaustion (phenotype) (indirect). PMID 27192565
[this protein] down-regulates the activity of Class II MHC:Antigen (complex) by binding. PMID 35413245

Regulator: LAG3
Identifier: P18627
Protein name: Lymphocyte activation gene 3 protein